Reaction: 3-hydroxy-acetaminophen [side 1] + H(+) [side 2] + ADP [side 2] + phosphate [side 2] = 3-hydroxy-acetaminophen [side 2] + ATP [side 2] + H2O [side 2]
Mass and charge balanced. Transport between compartments.

The same reaction in each source database:
- BiGG: ADP C10H12N5O10P2 [cytosol] + H+ [cytosol] + Phosphate [cytosol] + 3-hydroxy-acetaminophen [extracellular] = ATP C10H12N5O13P3 [cytosol] + H2O H2O [cytosol] + 3-hydroxy-acetaminophen [cytosol]

Names: Efflux of 3-OH-acetaminophen into hepatic vein

Source identifiers: BiGG 3OHACMPtev
MetaNetX MNXR153989
